# pyruvate oxidase
EC 1.2.3.3
Class: Oxidoreductases > Acting on the aldehyde or oxo group of donors > With oxygen as acceptor
Systematic name: pyruvate:oxygen 2-oxidoreductase (phosphorylating)
Also called: pyruvic oxidase; phosphate-dependent pyruvate oxidase

## Reaction
* pyruvate + phosphate + O2 = acetyl phosphate + CO2 + H2O2

## Reactions in KEGG
* Pyruvate + Orthophosphate + Oxygen <=> Acetyl phosphate + Hydrogen peroxide + CO2 (R00207)

## Substrates
* pyruvate; phosphate; O2

## Products
* acetyl phosphate; CO2; H2O2

## Pathways
* Pyruvate metabolism (map00620)
* Metabolic pathways (map01100)

## Comment
* A flavoprotein (FAD) requiring thiamine diphosphate. Two reducing equivalents are transferred from the resonant carbanion/enamine forms of 2-hydroxyethyl-thiamine-diphosphate to the adjacent flavin cofactor, yielding 2-acetyl-thiamine diphosphate (AcThDP) and reduced flavin. FADH2 is reoxidized by O2 to yield H2O2 and FAD and AcThDP is cleaved phosphorolytically to acetyl phosphate and thiamine diphosphate [2].

## Orthologs
* pyruvate oxidase (spxB, poxL, K00158)

## History
* EC 1.2.3.3 created 1961

## References
* Williams FR and Hager LP. Crystalline flavin pyruvate oxidase from Escherichia coli. I. Isolation and properties of the flavoprotein. Arch Biochem Biophys 116:168-76 (1966) PMID:5336022
* Tittmann K et al. Radical phosphate transfer mechanism for the thiamin diphosphate- and FAD-dependent pyruvate oxidase from Lactobacillus plantarum. Kinetic coupling of intercofactor electron transfer with phosphate transfer to acetyl-thiamin diphosphate via a transient FAD semiquinone/hydroxyethyl-ThDP radical pair. Biochemistry 44:13291-303 (2005) PMID:16201755
